Organism: Burkholderia mallei (strain NCTC 10229)

Sub-pathway: UDP from UMP (UMPK route)
Step 1 of 1: Uridylate kinase, gene pyrH (BMA10229_A3257), UniProt A2SB74, EC 2.7.4.22
  UMP + ATP = UDP + ADP [RHEA:24400]
  Regulation: Inhibited by UTP.
  Location: Cytoplasm
  Evidence for the pathway: by sequence model

Sub-pathway: CTP from UDP
Step 2 of 2: CTP synthase, gene pyrG (BMA10229_A3123), UniProt A2SAU5, EC 6.3.4.2
  UTP + L-glutamine + ATP + H2O = CTP + L-glutamate + ADP + phosphate + 2 H(+) [RHEA:26426]
  L-glutamine + H2O = L-glutamate + NH4(+) [RHEA:15889]
  UTP + NH4(+) + ATP = CTP + ADP + phosphate + 2 H(+) [RHEA:16597]
  Regulation: Allosterically activated by GTP, when glutamine is the substrate; GTP has no effect on the reaction when ammonia is the substrate. The allosteric effector GTP functions by stabilizing the protein conformation that binds the tetrahedral intermediate(s) formed during glutamine hydrolysis. Inhibited by the product CTP, via allosteric rather than competitive inhibition.
  Evidence for the pathway: by sequence model

Pathway: CTP biosynthesis via de novo pathway (pyrimidine metabolism) in Burkholderia mallei (strain NCTC 10229).
